Reaction: 2-Phosphonoacetaldehyde phosphonohydrolase
KEGG reaction R00747

Equation
Phosphonoacetaldehyde + H2O <=> Acetaldehyde + Orthophosphate

Compounds
- H2O (C00001, H2O)
- Orthophosphate (C00009, H3PO4)
- Acetaldehyde (C00084, C2H4O)
- Phosphonoacetaldehyde (C03167, C2H5O4P)

Substrate-product pairs
- Acetaldehyde / Phosphonoacetaldehyde (RC00368)

Pathways
- Phosphonate and phosphinate metabolism (map00440)
- Metabolic pathways (map01100)
- Microbial metabolism in diverse environments (map01120)

Enzymes
- phosphonoacetaldehyde hydrolase (EC 3.11.1.1)

Orthologs
- phosphonoacetaldehyde hydrolase (phnX, K05306)

Cross-references
- RHEA: 18908
